Pathway figure: Model describing the distinct fates of NK cells during NK cell education
Paper: Remodeling of secretory lysosomes during education tunes functional potential in NK cells. Jodie P. Goodridge, et al. Nat Commun. 2019;10:514. PMC6355880, F8
Candidate Homo sapiens genes, from OCR of the figure and alias matching: PIKFYVE, CAT, PI3, GZMB, CA1

Caption: Model describing the distinct fates of NK cells during NK cell education. NK cells lacking self-specific receptors receive tonic stimulatory input through activating receptors and show poor functional responses, a process referred to as disarming. We found that such cells exhibit lower levels of the granule matrix protein serglycin and effector molecules granzyme B and perforin and lack dense-core secretory lysosomes. One putative pathway downstream of activation receptor signaling is PI3K/AKT that stimulate the enzyme PIKfyve, which converts PI3P to PI(3,5)P2 and thereby positively regulate the lysosome-specific Ca2+ channel TRPML1. PIKfyve and TRPML1 are critically involved in lysosomal modulation in several cell types, . Inhibitory KIRs interfere with activation signals at a proximal level and thereby shut down any signals that could drive such lysosomal modulation. In support of this notion, we found that pharmacological interference with PIKfyve or silencing of TRPML1 replicated the educated state with enlarged lysosomes, increased granzyme B loads and more potent effector function. The secretory lysosome is part of the acidic Ca2+ stores and may thus potentiate receptor-mediated Ca2+ release from the ER–. Interference with signaling from the acidic Ca2+ stores resulted in the loss of NK cell function. Thus, the accumulation of dense-core secretory lysosomes during NK cell education may contribute to the increased function, not only through the increased cytotoxic payload, but also through enhanced signaling from acidic Ca2+ stores
